A biochemical reaction

## Equation
4-Chlorobiphenyl + Oxygen + NADH + H+ <=> cis-2,3-Dihydro-2,3-dihydroxy-4'-chlorobiphenyl + NAD+

## Compounds
NAD+ (C00003, C21H28N7O14P2)
NADH (C00004, C21H29N7O14P2)
Oxygen (C00007, O2)
H+ (C00080, H)
4-Chlorobiphenyl (C06584, C12H9Cl)
cis-2,3-Dihydro-2,3-dihydroxy-4'-chlorobiphenyl (C06585, C12H11ClO2)

## Substrate-product pairs
NAD+ / NADH (RC00001)
4-Chlorobiphenyl / cis-2,3-Dihydro-2,3-dihydroxy-4'-chlorobiphenyl (RC00098)

## Pathways
Dioxin degradation (map00621)
Metabolic pathways (map01100)
Microbial metabolism in diverse environments (map01120)
Degradation of aromatic compounds (map01220)

## Modules
Biphenyl degradation, biphenyl => 2-oxopent-4-enoate + benzoate (M00543)

The reaction described above: biphenyl,NADH:oxygen oxidoreductase (2,3-hydroxylating)
KEGG reaction R05261

## Enzymes
biphenyl 2,3-dioxygenase (EC 1.14.12.18)

## Orthologs
biphenyl 2,3-dioxygenase subunit alpha (bphAa, bphA1, K08689)
biphenyl 2,3-dioxygenase subunit beta (bphAb, bphA2, K15750)
biphenyl 2,3-dioxygenase ferredoxin component (bphAc, bphA3, K18087)
biphenyl 2,3-dioxygenase ferredoxin reductase component (bphAd, bphA4, K18088)
